# energy-converting hydrogenase B subunit H
KEGG ortholog K14117
Symbol: ehbH

Functional classification
KEGG Orthology (KO) > Not Included in Pathway or Brite > Unclassified: metabolism > Energy metabolism

Cross-references
COG: COG2111

References
Thauer RK et al. Methanogenic archaea: ecologically relevant differences in energy conservation. Nat Rev Microbiol 6:579-91 (2008) doi:10.1038/nrmicro1931
Tersteegen A and Hedderich R. Methanobacterium thermoautotrophicum encodes two multisubunit membrane-bound [NiFe] hydrogenases. Transcription of the operons and sequence analysis of the deduced proteins. Eur J Biochem 264:930-43 (1999) doi:10.1046/j.1432-1327.1999.00692.x
Anderson I et al. Genomic characterization of methanomicrobiales reveals three classes of methanogens. PLoS One 4:e5797 (2009) doi:10.1371/journal.pone.0005797
